SH3BP4: pathway-derived functional interactions
Reactome functional interaction network. Organism: Homo sapiens.

SH3BP4 inhibits (-) [inhibition] ATP6V0B, ATP6V0C, ATP6V0D1, ATP6V0D2, ATP6V0E1, ATP6V0E2, ATP6V1A, ATP6V1B1, ATP6V1B2, ATP6V1C1, ATP6V1C2, ATP6V1D, ATP6V1E1, ATP6V1E2, ATP6V1F, ATP6V1G1, ATP6V1G2, ATP6V1G3, ATP6V1H, LAMTOR1, LAMTOR2, LAMTOR3, LAMTOR4, LAMTOR5, RRAGA, RRAGB, RRAGC, RRAGD, SLC38A9, TCIRG1.